A drug

Properties
* Formula: C410H638N114O127S6
* Exact mass: 9382.5294
* Mol weight: 9388.54
* Type: Peptide
* Sequence: FVNQHLCGSH LVEALYLVCG ERGFFYTPKT RREAEDLQVG QVELGGGPGA GSLQPLALEG SLQKRGIVEQ CCTSICSLYQ LENYCN (Disulfide bridge: 7-72, 19-85, 71-76)

Efficacy
* Antidiabetic, Insulin receptor agonist

Targets
* INSR (CD220)

Pathways of the targets
* Insulin signaling pathway (hsa04910)

Interactions
* CYP induction: CYP1A2
* Drug interaction

Class
* Antidiabetic agent
* DG01636  Insulin preparation
* DG01802  Human insulin

This drug is Proinsulin human (USAN).
KEGG drug D05622

Classification
* Drug groups > Antidiabetic agent > DG01636  Insulin preparation > DG01802  Human insulin
* Target-based classification of drugs > Protein kinases > Receptor tyrosine kinases (RTK) > INSR family > INSR (CD220)

Cross-references
* CAS: 67422-14-4
* PubChem: 47207285
